sorbitol biosynthesis II (MetaCyc pathway; reactions matched in BKMS-react)

1. keto-D-fructose + D-glucopyranose = D-glucono-1,5-lactone + D-sorbitol
   enzyme: glucose-fructose oxidoreductase (EC 1.1.99.28)
   note: natural substrates
   ids: MetaCyc 1.1.99.28-RXN
2. D-glucono-1,5-lactone + H2O = D-gluconate
   enzyme: gluconolactonase (EC 3.1.1.17) [Homo sapiens RGN; Mus musculus Rgn]; dihydrocoumarin hydrolase (EC 3.1.1.35)
   note: natural substrates
   ids: KEGG R01519; MetaCyc GLUCONOLACT-RXN; BRENDA BR10647
3. ATP + D-gluconate = ADP + 6-phospho-D-gluconate
   enzyme: gluconokinase (EC 2.7.1.12) [Homo sapiens IDNK; Mus musculus Idnk; Saccharomyces cerevisiae S288C YDR248C; Escherichia coli K-12 gntK, idnK; Arabidopsis thaliana At2g16790; Bacillus subtilis subsp. subtilis str. 168 gntK]
   note: natural substrates
   ids: KEGG R01737; MetaCyc GLUCONOKIN-RXN; SABIO-RK 1845; BRENDA BR47733
Gene names in square brackets are Swiss-Prot proteins with that EC number.